# ZP3-ACR complex

Organism: Bos taurus
Source: CORUM
Cell line: epididymis, semen
Purification: coimmunoprecipitation; affinity chromatography technologies
Reference: PMID 26897631

Subunits (2):
- bovine pro: Acrosin
- ZP3 (zona pellucida glycoprotein 3): Zona pellucida sperm-binding protein 3 

Functions: acrosome reaction; regulation of hydrolase activity; acrosomal matrix
